Condensin I subunits
Organism: Homo sapiens
Source: HGNC, mainclass

Members (5):
NCAPD2, NCAPG, NCAPH, SMC2, SMC4